Curated chemical-gene interactions, Comparative Toxicogenomics Database
Organism: Cyprinus carpio

The compound results in increased expression of mRNA:
- IL1B (PMID 25639895)

Effects on cell and tissue processes:
- the compound results in increased ATP biosynthetic process, in Leukocytes, Cell Line (PMID 25219470)
- the compound results in increased cell death, in Head Kidney, Leukocytes, Cells, Cultured (PMID 25639895)
- the compound results in decreased cell population proliferation, in Leukocytes, Cell Line (PMID 25219470)
- the compound results in increased cellular response to DNA damage stimulus, in Leukocytes, Cell Line (PMID 25219470)
- the compound results in increased glutathione biosynthetic process, in Leukocytes, Cell Line (PMID 25219470)
- the compound results in increased micronucleus organization, in Leukocytes, Cell Line (PMID 25219470)
- the compound results in decreased phagocytosis, engulfment, in Head Kidney, Leukocytes, Cells, Cultured (PMID 25639895)
- the compound results in decreased plasma membrane organization, in Leukocytes, Cell Line (PMID 25219470)
- the compound results in increased reactive oxygen species biosynthetic process, in Head Kidney, Leukocytes, Cells, Cultured (PMID 25639895)
- the compound results in increased reactive oxygen species biosynthetic process, in Leukocytes, Cell Line (PMID 25219470)
- [Tetradecanoylphorbol Acetate co-treated with the compound] results in increased reactive oxygen species biosynthetic process, in Head Kidney, Leukocytes, Cells, Cultured (PMID 25639895)
- the compound results in increased superoxide dismutase activity, in Leukocytes, Cell Line (PMID 25219470)

Compound: cylindrospermopsin (MeSH C089595)
